Pathway figure: A sugar rush for innate immunity
Paper: A sugar rush for innate immunity. Pontus Oming, et al. Cell Host Microbe. 2018 Oct 10;24(4):461-463. PMC6510543, F1
Candidate Homo sapiens genes, from OCR of the figure and alias matching: ALPK1, TIFA, TRAF6

Caption: The bacterial sugar ADP-Hep, an intermediate in the LPS biosynthetic pathway, can be transported into host cells by a type III secretion system (T3SS, right) or via an unknown pathway (middle) from T3SS-negative bacteria. ADP-Hep can then interact with ALPK1 to trigger TIFA-mediated activation of NF-kB and inflammation. The pathway can also be triggered by the bacterial sugar HBP, which also can be transferred via an unknown mechanism into the host cells, whereupon it can be metabolized by NMNAT adenylyltransferase enzymes into ADP-Hep 7-P to trigger ALPK1, TIFA and subsequently NF-kB.
